The Tubby-related Protein 3 (TULP3) Family (TC 8.A.250)
=======================================================

Transporter Classification Database family. Class 8: Accessory Factors Involved in Transport; subclass 8.A: Auxiliary transport proteins. 2 transport systems.

8.A.250.1.1  Tubby related protein 3, TULP3, of 442 aas and possibly 1 C-terminal TMS. The tubby family adapter protein, TULP3, mediates the transport of membrane protein cargoes into cilia. Cryo-EM provided fundamental insight into these molecular players. Reddy Palicharla and Mukhopadhyay 2024 reviewed the molecular players mediating cargo delivery into the ciliary membrane through the lens of structural biology. These mechanistic insights into ciliary transport provide a framework for understanding of disease variants in ciliopathies, enable precise manipulation of cilia-mediated pathways, and provide a platform for the development of targeted therapeutics.
Example: TULP3 of Homo sapiens
Substrates: protein
Protein: TULP3 (O75386) - Tubby-related protein 3 - Homo sapiens (Human) - Nucleus

8.A.250.1.2  TUB-like protein, TULP3, of 467 aas and possibly 1 C-terminal TMS.
Example: TULP3 of Anas platyrhynchos platyrhynchos (Northern mallard)
Protein: U3ITL7 - Tubby-like protein - Anas platyrhynchos platyrhynchos (Northern mallard) - 1 TMS - Cytoplasm